Zfp64 (MGI:MGI:107342)
Organism: Mus musculus
Type: Gene Ontology causal activity model

Annotated activities:
- Zfp64 acts causally upstream of or within positive regulation of mRNA splicing, via spliceosome [mutant phenotype: PMID 23636947]